MNXR182907: Glutaryl-CoA:dihydrolipoamide S-succinyltransferase

Reaction: glutaryl-CoA + Enzyme N6-(dihydrolipoyl)lysine = CoA + S-Glutaryldihydrolipoamide-E
Not balanced or not checked.
Compounds:
- glutaryl-CoA (MNXM1104451; chebi:57378), C26H37N7O19P3S, charge -5, SMILES CC(C)(COP(=O)([O-])OP(=O)([O-])OC[C@H]1O[C@@H](N2C=NC3=C2N=CN=C3N)[C@H](O)[C@@H]1OP(=O)([O-])[O-])[C@@H](O)C(=O)NCCC(=O)NCCSC(=O)CCCC(=O)[O-]
- Enzyme N6-(dihydrolipoyl)lysine (MNXM731220; seedM:cpd19172), C8H16NOS2*, charge 0, SMILES [*]NC(=O)CCCCC(S)CCS
- CoA (MNXM727276; chebi:57287), C21H32N7O16P3S, charge -4, SMILES CC(C)(COP(=O)([O-])OP(=O)([O-])OC[C@H]1O[C@@H](N2C=NC3=C2N=CN=C3N)[C@H](O)[C@@H]1OP(=O)([O-])[O-])[C@@H](O)C(=O)NCCC(=O)NCCS
- S-Glutaryldihydrolipoamide-E (MNXM740466; seedM:cpd16497), C13H21NO4S2*, charge -1, SMILES [*]NC(=O)CCCCC(S)CCSC(=O)CCCC(=O)[O-]

The same reaction in each source database:
- ModelSEED rxn39347 (Glutaryl-CoA:dihydrolipoamide S-succinyltransferase): Glutaryl-CoA + Enzyme N6-(dihydrolipoyl)lysine = CoA + S-Glutaryldihydrolipoamide-E
